Curated chemical-gene interactions, Comparative Toxicogenomics Database
Organism: Mus musculus

The compound binds to protein:
- Alb (PMID 12385719)

The compound results in increased expression of mRNA:
- Cyp1a1 (PMID 26558468)

Interactions in context:
- [2-benzoquinone co-treated with the compound] affects the localization of AHR protein (PMID 26558468)
- AHR protein affects the reaction [the compound results in increased expression of CYP1A1 mRNA] (PMID 26558468)
- [the compound co-treated with OVAL protein] results in increased expression of IL13 protein (PMID 17318628)
- [the compound co-treated with OVAL protein] results in increased expression of MUC5AC mRNA (PMID 17318628)
- NFE2L2 protein affects the susceptibility to the compound (PMID 31166132)
- the compound inhibits the reaction [Lipopolysaccharides results in increased expression of TNF protein] (PMID 21235518)

Effects on cell and tissue processes:
- the compound results in decreased cell growth, in 3T3 Cells (PMID 29902415)
- the compound results in decreased cellular metabolic process, in Hepatocytes, Cells, Cultured (PMID 31166132)
- NFE2L2 protein affects the reaction [the compound results in decreased cellular metabolic process], in Hepatocytes, Cells, Cultured (PMID 31166132)
- [NFE2L2 protein affects the susceptibility to the compound] which affects cellular metabolic process, in Hepatocytes, Cells, Cultured (PMID 31166132)
- the compound promotes the reaction [OVAL protein results in increased inflammatory response], in Lung (PMID 17318628)
- [the compound co-treated with OVAL protein] results in decreased respiratory system process, in Lung (PMID 17318628)
- the compound analog results in increased wound healing, spreading of cells, in 3T3 Cells (PMID 29902415)

Compound: 1,4-naphthoquinone (MeSH C035342)
